Model of this study
Long noncoding RNA LINC00518 contributes to proliferation and metastasis in lung adenocarcinoma via the miR-335-3p/CTHRC1 Axis. Ruoyi Shen, et al. Cell Death Discov. 2022;8:98. PMC8897435, F8

The model of the LINC00518/miR-335-3p/CTHRC1 axis is in the control of the integrin β3/FAK signaling pathway.

Automatic matches of the figure's words to Homo sapiens gene names (unchecked): LINC00518, CTHRC1, CCND1
Automatic matches of the figure's words to Mus musculus gene names (unchecked): Om, Cthrc1, ba, Ccnd1
